Pathway figure: CEBPB increases inflammation/SASP independent of DDR pathway to promote senescence
Paper: CRISPR screen identifies CEBPB as contributor to dyskeratosis congenita fibroblast senescence via augmented inflammatory gene response. Erik R Westin, et al. G3 (Bethesda). 2023 Nov;13(11):jkad207. PMC10627266, F5
Possible Homo sapiens genes, matched automatically to the figure's text: CEBPB, ATR, ATM, IL6, CXCL2, CXCL5, IL12A

Caption: CEBPB increases inflammation/SASP independent of DDR pathway to promote senescence. Schematic of telomere-related senescence in DC cells. Deposition of 53BP1 and γ-H2AX is found on critically shortened telomeres leading to a DDR signaling pathway. This pathway activates ATM/ATR and p53 and ultimately leads to increased ROS and senescence. Alternatively, data supported by this research support the activation of a second pathway that includes mobilization of CEBPB and CEBPB-regulated genes related to SASP. When telomeres are elongated or CEBPB is knocked out, SASP gene expression is likely suppressed affording an extension of life span to these cells. Possible interplay between CEBPB, p73, and other genes found in the knockout screen are possible.
